Reaction: acetate + L-ornithine = N(2)-acetyl-L-ornithine + H2O
Mass and charge balanced.
Compounds:
- acetate (MNXM26; chebi:30089), C2H3O2, charge -1, SMILES CC(=O)[O-]
- L-ornithine (MNXM741175; chebi:46911), C5H13N2O2, charge 1, SMILES [NH3+]CCC[C@H]([NH3+])C(=O)[O-]
- N(2)-acetyl-L-ornithine (MNXM817; chebi:57805), C7H14N2O3, charge 0, SMILES CC(=O)N[C@@H](CCC[NH3+])C(=O)[O-]
- H2O (WATER; mnx:WATER), H2O, charge 0, SMILES [H]O[H]

The same reaction in each source database:
- BiGG: Acetate + Ornithine = N2-Acetyl-L-ornithine + H2O H2O
- BiGG: Acetate + L Ornithine C5H13N2O2 = N2-Acetyl-L-ornithine + H2O H2O
- KEGG: N-Acetylornithine + H2O <=> Acetate + L-Ornithine
- MetaCyc: N-acetyl-L-ornithine + H2O => L-ornithine + acetate
- Rhea: N(2)-acetyl-L-ornithine + H2O = L-ornithine + acetate
- SABIO-RK: H2O + N2-Acetyl-L-ornithine = Acetate + L-Ornithine
- ModelSEED: H2O + N-Acetylornithine = Acetate + Ornithine
- VMH: Water + N(2)-acetyl-L-ornithine => Acetate + Ornithine

Names: Acetylornithine deacetylase; N2-acetyl-L-ornithine amidohydrolase; N2-Acetyl-L-ornithine amidohydrolase; 2-N-acetyl-L-ornithine amidohydrolase; Acetylornithinase; N-acetylornithinase; R00669; acetylornithine deacetylase; ACETYLORNDEACET-RXN.d; ACETYLORNDEACET-RXN; reac_146; N-acyl-aliphatic-L-amino acid amidohydrolase; acyl-lysine deacylase
EC numbers: 3.5.1.14 (N-acyl-aliphatic-L-amino acid amidohydrolase); 3.5.1.16 (acetylornithine deacetylase); 3.5.1.17 (acyl-lysine deacylase)
Source identifiers: BiGG ACODA, BiGG ACODA_1, KEGG R00669, MetaCyc ACETYLORNDEACET-RXN, Rhea 15941, SABIO-RK 1049, ModelSEED rxn00469, ModelSEED rxn27670, ModelSEED rxn30596, VMH ACODA, VMH ACODAr
MetaNetX MNXR95377
